Metabolic pathways employed by LAB inoculants in the synthesis of organic acids during the silage production process
Biochemical properties of lactic acid bacteria for efficient silage production: an update. Muhammad Faheem Akhtar, et al. Front Microbiol. 2025;16(NA). PMC12417486, F2

Metabolic pathways employed by LAB inoculants in the synthesis of organic acids during the silage production process. Blue arrows represent homofermentation, while yellow arrows represent heterofermentation. Key pathways include the Embden-Meyerhof pathway (EMP), phosphoketolase pathway (PK), tricarboxylic acid cycle (TCA), and enzymes like pyruvate kinase (A), lactate dehydrogenase (B), oxidative dehydrogenase (C), acetyl-CoA synthetase (D), and alcohol dehydrogenase (E)
